Spermidine biosynthesis in Salmonella newport (strain SL254)

Class: Amine and polyamine biosynthesis

Sub-pathway: spermidine from putrescine
Step 1 of 1: Polyamine aminopropyltransferase, gene speE (SNSL254_A0182), UniProt B4SU91, EC 2.5.1.16
  S-adenosyl 3-(methylsulfanyl)propylamine + putrescine = S-methyl-5'-thioadenosine + spermidine + H(+) [RHEA:12721]
  Location: Cytoplasm
  Function: Catalyzes the irreversible transfer of a propylamine group from the amino donor S-adenosylmethioninamine (decarboxy-AdoMet) to putrescine (1,4-diaminobutane) to yield spermidine.
  Evidence for the pathway: by sequence model
